KGD4 (Homo sapiens): relations recorded in Comparative Toxicogenomics Database

KGD4 is affected by FR900359 [PMID 37730182]; Lactic Acid [PMID 30851411]; Zinc deficiency [PMID 22171008]; benzo[a]pyrene [PMID 27901495]; caffeine [PMID 35688186]; cisplatin [PMID 27594783]; copper(II) sulfate [PMID 20599845]; dicrotophos [PMID 28302478]; disodium selenite [PMID 18175754]; ivermectin [PMID 32959892]; lipopolysaccharide [PMID 31059760]; paracetamol [PMID 25704631, 29067470]; perfluorooctanoic acid [PMID 26879310]; potassium chromate [PMID 22714537]; sunitinib [PMID 31533062].